Signaling without Hh ( Hedgehog signaling pathway )
Source: INOH, through Pathway Commons. Organism: Homo sapiens.
These relations were computed from reaction records, so a cited paper may support only one of the underlying steps. Where INOH names a whole class, such as kinases, every member is listed, tested or not.

Binary relations derived from the pathway's reactions:
PTCH1 changes the state of SMO [PMID 8906787, 10966113, 10984056, 11517919, 11731473, 12192414 and 39 more].
PTCH2 changes the state of SMO [PMID 8906787, 11731473, 12192414, 15205520, 17916724, 19081070].
Found in complexes with one another: GLI1, SUFU [PMID 14681455].
Found in complexes with one another: GLI2, SUFU [PMID 14681455].
Found in complexes with one another: GLI3, SUFU [PMID 14681455].

Genes (7): GLI1, GLI2, GLI3, PTCH1, PTCH2, SMO, SUFU